NRT1 (SGD:S000005597)
GO-CAM causal activity model. Organism: Saccharomyces cerevisiae S288C.

Annotated activities:
- NRT1 has 5-amino-1-ribofuranosylimidazole-4-carboxamide transmembrane transporter activity [PMID 24778186]
- NRT1 acts in nicotinamide riboside transport [PMID 18258590]
- NRT1 acts in thiamine transport [PMID 9235906]
- NRT1 acts in 5-amino-1-ribofuranosylimidazole-4-carboxamide transmembrane transport [PMID 24778186]
- NRT1 has nicotinamide riboside transmembrane transporter activity [PMID 18258590]
Other statements:
- NRT1 (located in plasma membrane) [PMID 18258590]